Equation: L-homocysteine + S-adenosyl-L-methionine = L-methionine + S-adenosyl-L-homocysteine + H(+)
Participants:
- L-homocysteine [L-homocysteine zwitterion]: CHEBI:58199; formula C4H9NO2S, charge 0; SMILES [NH3+][C@@H](CCS)C(=O)[O-]
- S-adenosyl-L-methionine [S-adenosyl-L-methionine zwitterion]: CHEBI:59789; formula C15H23N6O5S, charge 1; SMILES C[S+](CC[C@H]([NH3+])C(=O)[O-])C[C@H]1O[C@@H](n2cnc3c(N)ncnc32)[C@H](O)[C@@H]1O
- L-methionine [L-methionine zwitterion]: CHEBI:57844; formula C5H11NO2S, charge 0; SMILES CSCC[C@H]([NH3+])C(=O)[O-]
- S-adenosyl-L-homocysteine [S-adenosyl-L-homocysteine zwitterion]: CHEBI:57856; formula C14H20N6O5S, charge 0; SMILES Nc1ncnc2c1ncn2[C@@H]1O[C@H](CSCC[C@H]([NH3+])C(=O)[O-])[C@@H](O)[C@H]1O
- H(+) [hydron]: CHEBI:15378; formula H, charge 1; SMILES [H+]
Reaction SMILES (left to right): [NH3+][C@@H](CCS)C(=O)[O-].C[S+](CC[C@H]([NH3+])C(=O)[O-])C[C@H]1O[C@@H](N2C=NC3=C2N=CN=C3N)[C@H](O)[C@@H]1O>>CSCC[C@H]([NH3+])C(=O)[O-].NC1=NC=NC2=C1N=CN2[C@@H]1O[C@H](CSCC[C@H]([NH3+])C(=O)[O-])[C@@H](O)[C@H]1O.[H+]
Status: approved, chemically balanced.

Literature: PMID:16667513, PMID:10747987, PMID:11309147, PMID:4861151, PMID:13572358, PMID:14445542

Enzyme classification: EC 2.1.1.10, homocysteine S-methyltransferase
Gene Ontology function: GO:0008898 S-adenosylmethionine-homocysteine S-methyltransferase activity
Cross-references: EcoCyc HOMOCYSTEINE-S-METHYLTRANSFERASE-RXN; MetaCyc HOMOCYSTEINE-S-METHYLTRANSFERASE-RXN; KEGG R00650
Rhea entry RHEA:21820.
